Dystrophin (DMD, UniProt P11532)

Organism: Homo sapiens

Function
Anchors the extracellular matrix to the cytoskeleton via F-actin. Ligand for dystroglycan. Component of the dystrophin-associated glycoprotein complex which accumulates at the neuromuscular junction (NMJ) and at a variety of synapses in the peripheral and central nervous systems and has a structural function in stabilizing the sarcolemma. Also implicated in signaling events and synaptic transmission.

Regulation
Dystroglycan activates (+) Dystrophin
Dystrophin activates (+) Actin, alpha skeletal muscle